Casini2022 - genome scale metabolic model (iMTD22IC) of Methanothermobacter thermautotrophicus Delta H (BioModels MODEL2211290001): Nitrogen fixation
Organism: Methanothermobacter thermautotrophicus str. Delta H
1 reaction and 3 genes.

reaction | equation | compartment | EC | gene rule | PMID
NIT1b2: Nitrogenase | 16 ATP + 16 water + 4 reduced ferredoxin + Nitrogen, dinitrogen → 16 ADP + 6 Intracellular proton, H+_c + H2, dihydrogen + 2 Ammonia + 16 Phosphate + 4 oxidized ferredoxin | cytosol | 1.18.6.1 | ISG35_07465 and ISG35_07480 and ISG35_07485 | -

Genes: ISG35_07465, ISG35_07480, ISG35_07485